AIM32 Scer is involved in redox QC and import complex assembly
Organism: Saccharomyces cerevisiae S288C
Type: Gene Ontology causal activity model

Activities in causal order:
1. activity of AIM32 [mutant phenotype: PMID 34461091]
   is causally upstream of or within cell redox homeostasis [mutant phenotype: PMID 34461091]
2. activity of AIM32 [mutant phenotype: PMID 34461091]
   is causally upstream of or within step 3 (protein-containing complex assembly) [mutant phenotype: PMID 34461091]
3. protein-containing complex assembly
   output: CPX-1629 [PMID 34461091]; CPX-6127 [PMID 34461091]; CPX-2371 [PMID 34461091]
4. 2 iron, 2 sulfur cluster binding, enabled by AIM32 [direct assay: PMID 34461091]
Other statements:
- AIM32 (located in mitochondrial intermembrane space) [direct assay: PMID 34461091]
- AIM32 (located in mitochondrial matrix) [direct assay: PMID 30879301]
- AIM32 (located in mitochondrial matrix) [direct assay: PMID 34461091]
- APD1 (located in cytosol) [direct assay: PMID 30879301]

Gene products: AIM32, APD1, CPX-1629, CPX-2371, CPX-6127